# PRKCD, protein kinase C, delta (Homo sapiens)

Lipid-related gene in the LIPID MAPS Proteome Database (LMP002945). Gene ID 5580. UniProt Q05655.

Synonyms: ALPS3; CVID9; MAY1; PKCD; nPKC-delta
Alternate names: protein kinase C delta type; protein kinase C delta VIII; tyrosine-protein kinase PRKCD
Map Location: 3p21.31
EC Number: 2.7.11.13
Summary: Protein kinase C (PKC) is a family of serine- and threonine-specific protein kinases that can be activated by calcium and the second messenger diacylglycerol. PKC family members phosphorylate a wide variety of protein targets and are known to be involved in diverse cellular signaling pathways. PKC family members also serve as major receptors for phorbol esters, a class of tumor promoters. Each member of the PKC family has a specific expression profile and is believed to play distinct roles in cells. The protein encoded by this gene is one of the PKC family members. Studies both in human and mice demonstrate that this kinase is involved in B cell signaling and in the regulation of growth, apoptosis, and differentiation of a variety of cell types. Alternatively spliced transcript variants encoding the same protein have been observed. [provided by RefSeq, Jul 2008]
Catalytic Activity: ATP + a protein = ADP + a phosphoprotein.
Catalytic Activity: ATP + a [protein]-L-tyrosine = ADP + a [protein]-L-tyrosine phosphate. {ECO
Disease: Immunodeficiency, common variable, 9 (CVID9) [MIM
Enzyme Regulation: Novel PKCs (PRKCD, PRKCE, PRKCH and PRKCQ) are calcium-insensitive, but activated by diacylglycerol (DAG) and phosphatidylserine. Three specific sites; Thr-507 (activation loop of the kinase domain), Ser-645 (turn motif) and Ser-664 (hydrophobic region), need to be phosphorylated for its full activation. Activated by caspase-3 (CASP3) cleavage during apoptosis. After cleavage, the pseudosubstrate motif in the regulatory subunit is released from the substrate recognition site of the catalytic subunit, which enables PRKCD to become constitutively activated. The catalytic subunit which displays properties of a sphingosine-dependent protein kinase is activated by D-erythro-sphingosine (Sph) or N,N-dimethyl-D- erythrosphingosine (DMS) or N,N,N-trimethyl-D-erythrosphingosine (TMS), but not by ceramide or Sph-1-P and is strongly inhibited by phosphatidylserine (By similarity).
Function: Calcium-independent, phospholipid- and diacylglycerol (DAG)-dependent serine/threonine-protein kinase that plays contrasting roles in cell death and cell survival by functioning as a pro-apoptotic protein during DNA damage-induced apoptosis, but acting as an anti-apoptotic protein during cytokine receptor- initiated cell death, is involved in tumor suppression as well as survival of several cancers, is required for oxygen radical production by NADPH oxidase and acts as positive or negative regulator in platelet functional responses. Negatively regulates B cell proliferation and also has an important function in self- antigen induced B cell tolerance induction. Upon DNA damage, activates the promoter of the death-promoting transcription factor BCLAF1/Btf to trigger BCLAF1-mediated p53/TP53 gene transcription and apoptosis. In response to oxidative stress, interact with and activate CHUK/IKKA in the nucleus, causing the phosphorylation of p53/TP53. In the case of ER stress or DNA damage-induced apoptosis, can form a complex with the tyrosine-protein kinase ABL1 which trigger apoptosis independently of p53/TP53. In cytosol can trigger apoptosis by activating MAPK11 or MAPK14, inhibiting AKT1 and decreasing the level of X-linked inhibitor of apoptosis protein (XIAP), whereas in nucleus induces apoptosis via the activation of MAPK8 or MAPK9. Upon ionizing radiation treatment, is required for the activation of the apoptosis regulators BAX and BAK, which trigger the mitochondrial cell death pathway. Can phosphorylate MCL1 and target it for degradation which is sufficient to trigger for BAX activation and apoptosis. Is required for the control of cell cycle progression both at G1/S and G2/M phases. Mediates phorbol 12-myristate 13-acetate (PMA)- induced inhibition of cell cycle progression at G1/S phase by up- regulating the CDK inhibitor CDKN1A/p21 and inhibiting the cyclin CCNA2 promoter activity. In response to UV irradiation can phosphorylate CDK1, which is important for the G2/M DNA damage checkpoint activation. Can protect glioma cells from the apoptosis induced by TNFSF10/TRAIL, probably by inducing increased phosphorylation and subsequent activation of AKT1. Is highly expressed in a number of cancer cells and promotes cell survival and resistance against chemotherapeutic drugs by inducing cyclin D1 (CCND1) and hyperphosphorylation of RB1, and via several pro- survival pathways, including NF-kappa-B, AKT1 and MAPK1/3 (ERK1/2). Can also act as tumor suppressor upon mitogenic stimulation with PMA or TPA. In N-formyl-methionyl-leucyl- phenylalanine (fMLP)-treated cells, is required for NCF1 (p47- phox) phosphorylation and activation of NADPH oxidase activity, and regulates TNF-elicited superoxide anion production in neutrophils, by direct phosphorylation and activation of NCF1 or indirectly through MAPK1/3 (ERK1/2) signaling pathways. May also play a role in the regulation of NADPH oxidase activity in eosinophil after stimulation with IL5, leukotriene B4 or PMA. In collagen-induced platelet aggregation, acts a negative regulator of filopodia formation and actin polymerization by interacting with and negatively regulating VASP phosphorylation. Downstream of PAR1, PAR4 and CD36/GP4 receptors, regulates differentially platelet dense granule secretion; acts as a positive regulator in PAR-mediated granule secretion, whereas it negatively regulates CD36/GP4-mediated granule release. Phosphorylates MUC1 in the C- terminal and regulates the interaction between MUC1 and beta- catenin. The catalytic subunit phosphorylates 14-3-3 proteins (YWHAB, YWHAZ and YWHAH) in a sphingosine-dependent fashion (By similarity).
Ptm: Autophosphorylated and/or phosphorylated at Thr-507, within the activation loop; phosphorylation at Thr-507 is not a prerequisite for enzymatic activity. Autophosphorylated at Ser- 299, Ser-302 and Ser-304. Upon TNFSF10/TRAIL treatment, phosphorylated at Tyr-155; phosphorylation is required for its translocation to the endoplasmic reticulum and cleavage by caspase-3. Phosphorylated at Tyr-313, Tyr-334 and Tyr-567; phosphorylation of Tyr-313 and Tyr-567 following thrombin stimulation potentiates its kinase activity. Phosphorylated by protein kinase PDPK1; phosphorylation is inhibited by the apoptotic C-terminal cleavage product of PKN2. {ECO
Ptm: Proteolytically cleaved into a catalytic subunit and a regulatory subunit by caspase-3 during apoptosis which results in kinase activation.
Similarity: Belongs to the protein kinase superfamily. AGC Ser/Thr protein kinase family. PKC subfamily.
Similarity: Contains 1 AGC-kinase C-terminal domain.
Similarity: Contains 1 C2 domain.
Similarity: Contains 1 protein kinase domain.
Similarity: Contains 2 phorbol-ester/DAG-type zinc fingers.
Subcellular Location: Cytoplasm. Cytoplasm, perinuclear region. Nucleus. Endoplasmic reticulum. Mitochondrion. Cell membrane; Peripheral membrane protein.
Subunit: Interacts with PDPK1 (via N-terminal region), RAD9A, CDCP1, MUC1 and VASP. {ECO
KEGG pathways: Estrogen signaling pathway; Inflammatory mediator regulation of TRP channels
GO function: ATP binding (IEA); calcium-independent protein kinase C activity (TAS); enzyme activator activity (IDA); enzyme binding (IPI); insulin receptor substrate binding (ISS); metal ion binding (IEA); non-membrane spanning protein tyrosine kinase activity (IEA); protein kinase C activity (ISS); protein serine/threonine kinase activity (IDA)
GO process: activation of phospholipase C activity (TAS); apoptotic process (IDA); B cell proliferation (IEA); blood coagulation (TAS); cell cycle (IEA); cellular component disassembly involved in execution phase of apoptosis (TAS); cellular senescence (IMP); cytokine-mediated signaling pathway (TAS); defense response to bacterium (ISS); epidermal growth factor receptor signaling pathway (TAS); Fc-gamma receptor signaling pathway involved in phagocytosis (TAS); fibroblast growth factor receptor signaling pathway (TAS); gene expression (TAS); immunoglobulin mediated immune response (IEA); innate immune response (TAS); interferon-gamma-mediated signaling pathway (TAS); interleukin-10 production (IEA); interleukin-12 production (IEA); intrinsic apoptotic signaling pathway in response to oxidative stress (TAS); mRNA metabolic process (TAS); negative regulation of actin filament polymerization (ISS); negative regulation of filopodium assembly (ISS); negative regulation of glial cell apoptotic process (IMP); negative regulation of inflammatory response (IC); negative regulation of insulin receptor signaling pathway (ISS); negative regulation of MAP kinase activity (IMP); negative regulation of peptidyl-tyrosine phosphorylation (ISS); negative regulation of platelet aggregation (ISS); negative regulation of protein binding (TAS); neurotrophin TRK receptor signaling pathway (TAS); neutrophil activation (IDA); peptidyl-threonine phosphorylation (IDA); platelet activation (TAS); positive regulation of apoptotic signaling pathway (IEA); positive regulation of ceramide biosynthetic process (IMP); positive regulation of glucosylceramide catabolic process (IMP); positive regulation of phospholipid scramblase activity (IMP); positive regulation of protein dephosphorylation (IMP); positive regulation of response to DNA damage stimulus (IMP); positive regulation of sphingomyelin catabolic process (IMP); positive regulation of superoxide anion generation (IMP); protein phosphorylation (IDA); protein stabilization (NAS); regulation of receptor activity (TAS); RNA metabolic process (TAS); signal transduction (TAS); termination of signal transduction (IMP)
GO component: cell-cell junction (IEA); cytoplasm (IDA); cytosol (IDA); endoplasmic reticulum (IDA); extracellular vesicular exosome (IDA); mitochondrion (IEA); nuclear matrix (IEA); nucleoplasm (TAS); nucleus (IDA); plasma membrane (IDA)
Domains: AGC-kinase, C-terminal; C2 domain; Diacylglycerol/phorbol-ester binding; Protein kinase C, delta; Protein kinase C, delta/epsilon/eta/theta types; Protein kinase C-like, phorbol ester/diacylglycerol-binding domain; Protein kinase domain; Protein kinase, ATP binding site; Protein kinase, C-terminal; Protein kinase-like domain; Serine/threonine-protein kinase, active site; Serine/threonine/dual specificity protein kinase, catalytic domain